Target: PDXP
Organism: Homo sapiens
Identifier: Q96GD0
Protein name: Chronophin

Regulation collected from pathway and interaction resources:
AR (Androgen receptor) regulates transcription of PDXP [HTRIdb; PMID 20610535]
Transcription factors without a cited paper, each regulates transcription of PDXP: E2F4 [PAZAR, RegNetwork, TRED, DoRothEA confidence A]

Intercellular roles and location: intracellular, plasma membrane